Candidate Homo sapiens genes, from OCR of the figure and alias matching: FASN, GEM, ASNS, IDO1, IDO2, ID2

Caption: Targeting PDAC Metabolism Adaptation:This schematic illustrates key nodes of metabolic reprogramming in PDAC and promising pharmacological strategies (indicated in red) designed to disrupt them. Clinical trial status is denoted by a colored star (★) superscript next to each trial identifier. A green star indicates a completed trial; a red star, a terminated trial; a blue star, an active trial that is not currently recruiting; a yellow star, a trial that is actively recruiting participants; and a black star, a withdrawn trial. Glycolysis & Energy Metabolism: 2-Deoxy-D-glucose (2-DG) inhibits glucose metabolism; CPI-613 disrupts the TCA cycle. Lipid Metabolism: Fatty acid synthesis and signaling are targeted by TVB-2640 (FASN inhibitor) and TPST-1120 (antagonist of arachidonic acid metabolism)Amino Acid Metabolism: Glutamine: CB-839 inhibits glutaminase (GLS), reducing glutamine availability. Arginine: ADI-PEG 20 degrades circulating arginine. Asparagine: Asparaginases (e.g., calaspargase pegol-mknl, eryaspase) deplete asparagine. Methionine: AG-270 inhibits methionine adenosyltransferase 2 A (MAT2A). Tryptophan: IDO1/TDO inhibitors (e.g., epacadostat, indoximod) block kynurenine production. Redox & One-Carbon Metabolism: Agents like artesunate, ascorbic acid, and ARQ-761 target the folate cycle and oxidative stress pathways to disrupt nucleotide synthesis and redox balanceSignaling & Nutrient Scavenging: The PI3K/AKT/mTOR axis, a master regulator of cell survival and proliferation and metabolism, is targeted by various inhibitors. Autophagy, a key nutrient scavenging pathway, is inhibited by chloroquine. Collectively, these interventions aim to exploit the metabolic dependencies of PDAC cells to inhibit PDAC progression and overcome therapeutic resistance. This figure is generated using BioRender.com
Paper: Metabolic plasticity in pancreatic ductal adenocarcinoma progression and response to treatment. Jiarui Ma, et al. Mol Cancer. 2026;25(NA). PMC13085771, F8
Pathway figure: Targeting PDAC Metabolism Adaptation:This schematic illustrates key nodes of metabolic reprogramming in PDAC and promising pharmacological strategies (indicated in red) designed to disrupt them
